A compound

## Properties
* Formula: C19H22O4
* Exact mass: 314.1518
* Mol weight: 314.37

## Classification
* Phytochemical compounds > Phenylpropanoids > Coumarins > Furanocoumarins

The compound described above: Heliettin
KEGG compound C09267

## Cross-references
* CAS: 33054-89-6
* PubChem: 11458
* ChEBI: 5640
* KNApSAcK: C00002475 C00035561
* J-GLOBAL: J2.769.131E
